MNXR182398: Succinate:Ubiquinone Oxidoreductase

Reaction: ubiquinol-10 + fumarate = ubiquinone-10 + succinate
Mass and charge balanced.
EC numbers: 1.3.5.1 (succinate dehydrogenase)

The same reaction in each source database:
- BiGG r0509 (Succinate:Ubiquinone Oxidoreductase): Fumarate + Ubiquinol-10 = Succinate + Ubiquinone-10
- ModelSEED rxn37563 (fumarate reductase complex (i.e. FRD, involved in anaerobic respiration, repressed in aerobic respiration); SUCCINATE-DEHYDROGENASE-UBIQUINONE-RXN.c.metaexp.CPD-9958_UBIQUINONE-10; Succinate dehydrogenase (ubiquinone); Succinic dehydrogenase; complex II; menaquinol: fumarate oxidoreductase; succinate dehydrogenase (ubiquinone); succinate dehydrogenase complex (i. e. SDH, involved in aerobic respiration, repressed in anaerobic respiration); succinate:ubiquinone oxidoreductase; succinic dehydrogenase): Succinate + Ubidecarenone = Fumarate + ubiquinol(10)
- ModelSEED rxn37565 (fumarate reductase complex (i.e. FRD, involved in anaerobic respiration, repressed in aerobic respiration); SUCCINATE-DEHYDROGENASE-UBIQUINONE-RXN.m.metaexp.CPD-9958_UBIQUINONE-10; Succinate dehydrogenase (ubiquinone); Succinic dehydrogenase; complex II; menaquinol: fumarate oxidoreductase; succinate dehydrogenase (ubiquinone); succinate dehydrogenase complex (i. e. SDH, involved in aerobic respiration, repressed in anaerobic respiration); succinate:ubiquinone oxidoreductase; succinic dehydrogenase): Succinate + Ubidecarenone = Fumarate + ubiquinol(10)
- ModelSEED rxn37568 (fumarate reductase complex (i.e. FRD, involved in anaerobic respiration, repressed in aerobic respiration); SUCCINATE-DEHYDROGENASE-UBIQUINONE-RXN.p.metaexp.CPD-9958_UBIQUINONE-10; Succinate dehydrogenase (ubiquinone); Succinic dehydrogenase; complex II; menaquinol: fumarate oxidoreductase; succinate dehydrogenase (ubiquinone); succinate dehydrogenase complex (i. e. SDH, involved in aerobic respiration, repressed in anaerobic respiration); succinate:ubiquinone oxidoreductase; succinic dehydrogenase): Succinate + Ubidecarenone = Fumarate + ubiquinol(10)
- ModelSEED rxn38994 (Succinic dehydrogenase; SUCCINATE-DEHYDROGENASE-UBIQUINONE-RXN.w.chlamyexp.CPD-9958_UBIQUINONE-10; Succinate dehydrogenase (ubiquinone); complex II; fumarate reductase complex (i.e. FRD, involved in anaerobic respiration, repressed in aerobic respiration); menaquinol: fumarate oxidoreductase; succinate dehydrogenase (ubiquinone); succinate dehydrogenase complex (i. e. SDH, involved in aerobic respiration, repressed in anaerobic respiration); succinate:ubiquinone oxidoreductase; succinic dehydrogenase): Succinate + Ubidecarenone = Fumarate + ubiquinol(10)
- VMH r0509: ubiquinone-10 + Succinate => Ubiquinol-10 + Fumarate
